# 2-carboxy-1,4-naphthoquinone phytyltransferase
KEGG ortholog K23094
Symbol: ABC4, menA
EC: 2.5.1.130

Reactions catalysed:
Phytyl diphosphate + 2-Carboxy-1,4-naphthoquinone <=> 2-Phytyl-1,4-naphthoquinone + Diphosphate + CO2 (R12255)

Pathways:
Ubiquinone and other terpenoid-quinone biosynthesis (map00130)
Metabolic pathways (map01100)
Biosynthesis of secondary metabolites (map01110)
Biosynthesis of cofactors (map01240)

Modules:
Phylloquinone biosynthesis, chorismate (+ phytyl-PP) => phylloquinol (M00932)

Functional classification:
Enzymes > 2. Transferases > 2.5  Transferring alkyl or aryl groups, other than methyl groups > 2.5.1  Transferring alkyl or aryl groups, other than methyl groups (only sub-subclass identified to date) > 2.5.1.130  2-carboxy-1,4-naphthoquinone phytyltransferase

Genes in model organisms:
Arabidopsis thaliana (thale cress): ABC4
Oryza sativa japonica (Japanese rice): 4331897
Synechocystis sp. PCC 6803: menA

Cross-references:
COG: COG1575

References:
Shimada H et al. Inactivation and deficiency of core proteins of photosystems I and II caused by genetical phylloquinone and plastoquinone deficiency but retained lamellar structure in a T-DNA mutant of Arabidopsis. Plant J 41:627-37 (2005) doi:10.1111/j.1365-313X.2004.02326.x
Johnson TW et al. Recruitment of a foreign quinone into the A(1) site of photosystem I. I. Genetic and physiological characterization of phylloquinone biosynthetic pathway mutants  in Synechocystis sp. pcc 6803. J Biol Chem 275:8523-30 (2000) doi:10.1074/jbc.275.12.8523
